MNXR190888: Dodecenoyl-Coenzyme A delta isomerase

Reaction: (3Z)-dodecenoyl-CoA = (2E)-dodecenoyl-CoA
Mass and charge balanced.
EC numbers: 5.3.3.8 (Delta(3)-Delta(2)-enoyl-CoA isomerase)

The same reaction in each source database:
- BiGG DCIm (Dodecenoyl-Coenzyme A delta isomerase): 3-dodecenoyl CoA = Trans-Dodec-2-enoyl-CoA
- BiGG FAOXC121x (Isomerization (C12:1), Peroxisomal): Trans-Dodec-2-enoyl-CoA = 3-dodecenoyl CoA
- KEGG R04100 (3-cis-dodecenoyl-CoA delta3-cis-delta2-trans-isomerase): 3-cis-Dodecenoyl-CoA <=> 2-trans-Dodecenoyl-CoA
- MetaCyc RXN-7931: (3Z)-dodec-3-enoyl-CoA <=> (2E)-dodec-2-enoyl-CoA
- Rhea 23716: (3Z)-dodecenoyl-CoA = (2E)-dodecenoyl-CoA
- ModelSEED rxn02869 (3-cis-Dodecenoyl-CoA delta3-cis-delta2-trans-isomerase; R04100; acetylene-allene isomerase; delta3-cis-delta2-trans-enoyl-CoA isomerase; dodecenoyl-CoA (3Z)-(2E)-isomerase; dodecenoyl-CoA delta-isomerase; dodecenoyl-CoA delta3-cis-delta2-trans-isomerase; dodecenoyl-CoA isomerase; dodecenoyl-coa delta-isomerase): (3Z)-Dodecenoyl-CoA = (2E)-Dodecenoyl-CoA
- VMH DCIm: trans-Dodec-2-enoyl-CoA => cis-dodec-3-enoyl-CoA(4-)
- VMH FAOXC121x: cis-dodec-3-enoyl-CoA(4-) => trans-Dodec-2-enoyl-CoA
